Curated chemical-gene interactions, Comparative Toxicogenomics Database
Organism: Homo sapiens

The compound metabolite affects the activity of protein:
- TP53 (PMID 35435491)

Compound: famophos (MeSH C004992)
